MNXR201888: reaction in the MetaNetX namespace

Reaction: holo-[peptidyl-carrier protein] (MNXM1090317) + beta-alanyl-tryptamine (MNXM1377965) = beta-alanyl-[peptidyl-carrier protein] (MNXM1563381) + tryptamine (MNXM806)
Not balanced or not checked.
Compounds:
- holo-[peptidyl-carrier protein] (MNXM1090317; rheaG:11480)
- beta-alanyl-tryptamine (MNXM1377965; chebi:192794), C13H18N3O, charge 1, SMILES [NH3+]CCC(=O)NCCC1=CNC2=CC=CC=C12
- beta-alanyl-[peptidyl-carrier protein] (MNXM1563381; rheaG:18218)
- tryptamine (MNXM806; chebi:57887), C10H13N2, charge 1, SMILES [NH3+]CCC1=CNC2=CC=CC=C12

The same reaction in each source database:
- Rhea 73347: beta-alanyl-[peptidyl-carrier protein] + tryptamine = beta-alanyl-tryptamine + holo-[peptidyl-carrier protein] + H(+)
